Curated chemical-gene interactions, Comparative Toxicogenomics Database (part 12 of 12)
Organism: Mus musculus

- 6-chloro-2,3,4,9-tetrahydro-1H-carbazole-1-carboxamide inhibits the reaction [the compound inhibits the reaction [manganese chloride results in increased positive regulation of reactive oxygen species biosynthetic process]], in Hippocampus, Mitochondria (PMID 34738708)
- Acetylcysteine inhibits the reaction [the compound results in increased positive regulation of reactive oxygen species biosynthetic process], in Brain, Neural Stem Cells, Cell Line, Tumor (PMID 37482209)
- [Doxorubicin co-treated with the compound] results in increased positive regulation of reactive oxygen species biosynthetic process, in Cell Line, Tumor (PMID 26969377)
- NSC 23766 inhibits the reaction [the compound results in increased positive regulation of reactive oxygen species biosynthetic process], in Intestinal Mucosa, Cell Line (PMID 26187750)
- the compound inhibits the reaction [Arginine results in increased positive regulation of reactive oxygen species biosynthetic process], in Pancreas (PMID 34423886)
- the compound inhibits the reaction [bisphenol A results in increased positive regulation of reactive oxygen species biosynthetic process], in Kidney, Kidney Tubules, Collecting, Cell Line, Transformed (PMID 32515636)
- the compound inhibits the reaction [Ceruletide results in increased positive regulation of reactive oxygen species biosynthetic process], in Pancreas (PMID 34423886)
- the compound inhibits the reaction [Dibutyl Phthalate results in increased positive regulation of reactive oxygen species biosynthetic process], in Lung, Alveolar Epithelial Cells, Cell Line (PMID 33254669)
- the compound inhibits the reaction [Glucose affects positive regulation of reactive oxygen species biosynthetic process], in Brain, Microvessels, Endothelial Cells, Cell Line (PMID 23731528)
- the compound inhibits the reaction [[Glucose results in increased expression of and results in increased activity of NOX1 protein] which affects positive regulation of reactive oxygen species biosynthetic process], in Brain, Microvessels, Endothelial Cells, Cell Line (PMID 23731528)
- the compound inhibits the reaction [Hydrogen Peroxide results in increased positive regulation of reactive oxygen species biosynthetic process], in Intestinal Mucosa, Cell Line (PMID 26187750)
- the compound inhibits the reaction [Iron-Dextran Complex results in increased positive regulation of reactive oxygen species biosynthetic process], in Liver (PMID 34044072)
- the compound inhibits the reaction [manganese chloride results in increased positive regulation of reactive oxygen species biosynthetic process], in Hippocampus, Mitochondria (PMID 34738708)
- the compound inhibits the reaction [Sodium Fluoride results in increased positive regulation of reactive oxygen species biosynthetic process], in Ameloblasts, Cell Line (PMID 36063856)
- the compound inhibits the reaction [[TNF protein co-treated with Cycloheximide] results in increased positive regulation of reactive oxygen species biosynthetic process], in Intestinal Mucosa, Cell Line (PMID 26187750)
- the compound inhibits the reaction [[TNF protein co-treated with Cycloheximide] results in increased positive regulation of reactive oxygen species biosynthetic process], in Intestinal Mucosa, Cell Line, Mitochondria (PMID 26187750)
- the compound results in decreased positive regulation of reactive oxygen species biosynthetic process, in Kidney (PMID 25954969)
- the compound results in decreased positive regulation of reactive oxygen species biosynthetic process, in Intestinal Mucosa, Cell Line, Mitochondria (PMID 26187750)
- [the compound results in decreased positive regulation of reactive oxygen species biosynthetic process] which results in decreased abundance of Reactive Oxygen Species, in Hematopoietic Stem Cells (PMID 23124026)
- the compound results in increased positive regulation of reactive oxygen species biosynthetic process, in Intestinal Mucosa, Cell Line (PMID 26187750)
- the compound results in increased positive regulation of reactive oxygen species biosynthetic process, in Brain, Neural Stem Cells, Cell Line, Tumor (PMID 37482209)
- salubrinal inhibits the reaction [the compound results in increased positive regulation of reactive oxygen species biosynthetic process], in Brain, Neural Stem Cells, Cell Line, Tumor (PMID 37482209)
- tin protoporphyrin IX inhibits the reaction [the compound results in decreased positive regulation of reactive oxygen species biosynthetic process], in Kidney (PMID 25954969)
- TRPM2 protein promotes the reaction [the compound inhibits the reaction [bisphenol A results in increased positive regulation of reactive oxygen species biosynthetic process]], in Kidney, Kidney Tubules, Collecting, Cell Line, Transformed (PMID 32515636)
- the compound inhibits the reaction [Dextran Sulfate results in decreased positive regulation of regulatory T cell differentiation], in Spleen (PMID 26074695)
- 6-chloro-2,3,4,9-tetrahydro-1H-carbazole-1-carboxamide inhibits the reaction [the compound inhibits the reaction [manganese chloride results in increased positive regulation of release of cytochrome c from mitochondria]], in Hippocampus, Mitochondria (PMID 34738708)
- the compound inhibits the reaction [manganese chloride results in increased positive regulation of release of cytochrome c from mitochondria], in Hippocampus, Mitochondria (PMID 34738708)
- the compound inhibits the reaction [[Oxygen deficiency co-treated with Glucose deficiency] results in increased positive regulation of release of cytochrome c from mitochondria], in Mitochondria, Heart (PMID 25488258)
- VDAC1 protein inhibits the reaction [the compound inhibits the reaction [[Oxygen deficiency co-treated with Glucose deficiency] results in increased positive regulation of release of cytochrome c from mitochondria]], in Mitochondria, Heart (PMID 25488258)
- the compound inhibits the reaction [3,4,3',4'-tetrachlorobiphenyl affects positive regulation of response to oxidative stress], in 3T3-L1 Cells (PMID 24231106)
- the compound inhibits the reaction [Doxorubicin affects positive regulation of response to oxidative stress] (PMID 23695218)
- the compound inhibits the reaction [[INS1 protein co-treated with Triiodothyronine co-treated with Dexamethasone co-treated with 1-Methyl-3-isobutylxanthine co-treated with Indomethacin] results in increased positive regulation of sequestering of triglyceride], in Adipose Tissue, White, Stromal Cells, Cells, Cultured (PMID 25761413)
- the compound inhibits the reaction [Antimycin A results in increased positive regulation of superoxide anion generation], in Intestinal Mucosa, Cell Line, Mitochondria (PMID 26187750)
- the compound inhibits the reaction [Rotenone results in increased positive regulation of superoxide anion generation], in Intestinal Mucosa, Cell Line, Mitochondria (PMID 26187750)
- the compound inhibits the reaction [[TNF protein co-treated with Cycloheximide] results in decreased positive regulation of superoxide anion generation], in Intestinal Mucosa, Cell Line, Mitochondria (PMID 26187750)
- the compound results in decreased positive regulation of superoxide anion generation, in Muscle, Skeletal (PMID 26930420)
- the compound results in decreased positive regulation of superoxide anion generation, in Intestinal Mucosa, Cell Line, Mitochondria (PMID 26187750)
- the compound inhibits the reaction [lipopolysaccharide, Escherichia coli O111 B4 results in decreased positive regulation of superoxide dismutase activity], in Adrenal Glands (PMID 27052214)
- the compound results in increased positive regulation of superoxide dismutase activity, in Heart (PMID 25952010)
- the compound inhibits the reaction [enterotoxin B, staphylococcal affects positive regulation of T cell migration], in Lung, T-Lymphocytes (PMID 22646800)
- the compound affects positive regulation of telomerase activity, in Ovary, Telomere (PMID 23293221)
- the compound inhibits the reaction [Dextran Sulfate results in increased positive regulation of T-helper 17 cell lineage commitment], in Spleen (PMID 26074695)
- the compound inhibits the reaction [Dextran Sulfate affects positive regulation of tumor necrosis factor production], in Colon (PMID 24548422)
- the compound inhibits the reaction [Lipopolysaccharides affects positive regulation of tumor necrosis factor production], in Microglia, Cell Line (PMID 23731018)
- the compound inhibits the reaction [Dextran Sulfate affects positive regulation of type II interferon production], in Colon (PMID 24548422)
- the compound inhibits the reaction [enterotoxin B, staphylococcal affects positive regulation of vascular permeability], in Lung (PMID 22646800)
- the compound inhibits the reaction [Doxorubicin results in decreased primary ovarian follicle growth], in Ovarian Follicle (PMID 36925030)
- the compound inhibits the reaction [Lipopolysaccharides results in increased prostaglandin production involved in inflammatory response], in Microglia, Cell Line (PMID 23942037)
- the compound inhibits the reaction [[Lipopolysaccharides results in increased prostaglandin production involved in inflammatory response] which results in increased abundance of Dinoprostone], in Microglia, Cell Line (PMID 23942037)
- 6-chloro-2,3,4,9-tetrahydro-1H-carbazole-1-carboxamide inhibits the reaction [the compound inhibits the reaction [manganese chloride results in increased protein localization to mitochondrion]], in Hippocampus, Mitochondria (PMID 34738708)
- 6-chloro-2,3,4,9-tetrahydro-1H-carbazole-1-carboxamide inhibits the reaction [the compound inhibits the reaction [[manganese chloride results in increased protein localization to mitochondrion] which affects the localization of DNM1L protein]], in Hippocampus, Mitochondria (PMID 34738708)
- the compound inhibits the reaction [manganese chloride results in increased protein localization to mitochondrion], in Hippocampus, Mitochondria (PMID 34738708)
- the compound inhibits the reaction [[manganese chloride results in increased protein localization to mitochondrion] which affects the localization of DNM1L protein], in Hippocampus, Mitochondria (PMID 34738708)
- the compound inhibits the reaction [Dextran Sulfate results in increased protein O-linked glycosylation], in Colon, Rectum (PMID 38437956)
- 6-chloro-2,3,4,9-tetrahydro-1H-carbazole-1-carboxamide inhibits the reaction [the compound inhibits the reaction [Doxorubicin results in increased protein ubiquitination]], in Muscles (PMID 26450947)
- the compound inhibits the reaction [Doxorubicin results in increased protein ubiquitination], in Muscles (PMID 26450947)
- sirtinol inhibits the reaction [the compound inhibits the reaction [Doxorubicin results in increased protein ubiquitination]], in Muscles (PMID 26450947)
- the compound inhibits the reaction [Aluminum Chloride results in increased pyroptosis], in Cerebral Cortex, Neurons (PMID 34614429)
- the compound inhibits the reaction [Aluminum Chloride results in increased pyroptosis], in Microglia, Cell Line (PMID 34614429)
- the compound inhibits the reaction [lipopolysaccharide, Escherichia coli O111 B4 results in increased reactive nitrogen species metabolic process], in Adrenal Glands (PMID 27052214)
- the compound inhibits the reaction [[lipopolysaccharide, Escherichia coli O111 B4 results in increased reactive nitrogen species metabolic process] which results in increased abundance of Peroxynitrous Acid], in Adrenal Glands (PMID 27052214)
- the compound inhibits the reaction [Benzo(a)pyrene results in increased reactive oxygen species biosynthetic process], in Fibroblasts, Cell Line, Transformed (PMID 28533128)
- the compound inhibits the reaction [[Choline deficiency co-treated with Methionine deficiency] results in increased reactive oxygen species biosynthetic process], in Liver, Cell Line (PMID 26498332)
- the compound inhibits the reaction [Dietary Fats results in increased reactive oxygen species biosynthetic process], in Heart (PMID 27260466)
- the compound inhibits the reaction [Titanium results in increased reactive oxygen species biosynthetic process], in Macrophages, Cell Line (PMID 26878849)
- the compound inhibits the reaction [[Acrolein affects reactive oxygen species metabolic process] which results in increased abundance of Reactive Oxygen Species], in Insulin-Secreting Cells, Cell Line (PMID 34813903)
- the compound inhibits the reaction [Antimycin A results in increased reactive oxygen species metabolic process], in Myoblasts, Cell Line (PMID 24040102)
- the compound inhibits the reaction [[Cadmium results in increased reactive oxygen species metabolic process] which results in increased abundance of Reactive Oxygen Species], in Kidney Tubules, Cell Line, Transformed, Mitochondria (PMID 28286268)
- the compound inhibits the reaction [Doxorubicin results in increased reactive oxygen species metabolic process], in Neurons, Cell Line (PMID 23293585)
- the compound inhibits the reaction [[erastin affects reactive oxygen species metabolic process] which results in increased abundance of Reactive Oxygen Species], in Hippocampus, Neurons, Cell Line, Transformed, Intracellular Space (PMID 36584933)
- the compound inhibits the reaction [Hydrogen Peroxide results in increased reactive oxygen species metabolic process], in Myoblasts, Cell Line (PMID 24040102)
- the compound inhibits the reaction [lipopolysaccharide, E coli O55-B5 results in increased reactive oxygen species metabolic process], in Liver (PMID 24041027)
- the compound inhibits the reaction [Pyruvaldehyde results in increased reactive oxygen species metabolic process], in Blastocyst (PMID 21793156)
- the compound inhibits the reaction [[RSL3 compound affects reactive oxygen species metabolic process] which results in increased abundance of Reactive Oxygen Species], in Hippocampus, Neurons, Cell Line, Transformed, Intracellular Space (PMID 36584933)
- the compound results in decreased reactive oxygen species metabolic process, in Liver (PMID 25140191)
- SIRT1 mutant form inhibits the reaction [the compound inhibits the reaction [Antimycin A results in increased reactive oxygen species metabolic process]], in Myoblasts, Cell Line (PMID 24040102)
- SIRT3 protein affects the reaction [the compound inhibits the reaction [[Cadmium results in increased reactive oxygen species metabolic process] which results in increased abundance of Reactive Oxygen Species]], in Kidney Tubules, Cell Line, Transformed, Mitochondria (PMID 28286268)
- [the compound results in increased vasodilation] which affects regulation of blood pressure, in Blood Vessels (PMID 31116951)
- the compound affects regulation of cAMP-dependent protein kinase activity (PMID 24498880)
- the compound affects regulation of cAMP-dependent protein kinase activity, in Embryonic Structures, Fibroblasts, Cells, Cultured (PMID 24252177)
- the compound results in increased regulation of cell cycle, in Myoblasts, Cell Line (PMID 24330398)
- the compound affects regulation of cholesterol metabolic process, in Plasma (PMID 24985011)
- the compound inhibits the reaction [T0901317 affects regulation of cholesterol metabolic process], in Blood (PMID 23591747)
- the compound inhibits the reaction [Dietary Fats results in decreased regulation of circadian rhythm] (PMID 25640840)
- the compound inhibits the reaction [[Dietary Fats results in decreased regulation of circadian rhythm] which affects regulation of locomotion involved in locomotory behavior] (PMID 25640840)
- the compound inhibits the reaction [[Dietary Fats results in decreased regulation of circadian rhythm] which affects respiratory system process], in Respiratory System (PMID 25640840)
- the compound inhibits the reaction [[Dietary Fats results in decreased regulation of circadian rhythm] which affects the abundance of Cholesterol], in Plasma (PMID 25640840)
- the compound inhibits the reaction [[Dietary Fats results in decreased regulation of circadian rhythm] which affects the abundance of Triglycerides], in Plasma (PMID 25640840)
- the compound inhibits the reaction [[Dietary Fats results in decreased regulation of circadian rhythm] which affects the secretion of INS1 protein], in Plasma (PMID 25640840)
- the compound inhibits the reaction [[Dietary Fats results in decreased regulation of circadian rhythm] which affects the secretion of LEP protein], in Plasma (PMID 25640840)
- the compound affects regulation of ERK1 and ERK2 cascade, in Prefrontal Cortex (PMID 24125781)
- the compound affects regulation of ERK1 and ERK2 cascade, in Hippocampus (PMID 24125781)
- the compound affects regulation of glucose metabolic process, in Brain, Cell Line, Tumor (PMID 23934760)
- the compound inhibits the reaction [T0901317 affects regulation of glucose metabolic process], in Blood (PMID 23591747)
- the compound results in decreased regulation of glucose metabolic process, in Lung, Cell Line, Tumor (PMID 24221993)
- the compound affects regulation of I-kappaB kinase/NF-kappaB signaling, in Intestines (PMID 23735732)
- the compound analog affects regulation of JNK cascade, in Macrophages, Cell Line (PMID 23791078)
- acadesine affects the reaction [the compound affects regulation of mitochondrial membrane potential], in 3T3-L1 Cells (PMID 22137261)
- BIRC5 protein affects the reaction [the compound affects regulation of mitochondrial membrane potential], in 3T3-L1 Cells (PMID 22137261)
- NFE2L2 protein affects the reaction [the compound inhibits the reaction [HMGB1 protein affects regulation of mitochondrial membrane potential]], in Lung, Endothelial Cells, Cells, Cultured (PMID 25979658)
- PRKAA2 protein affects the reaction [the compound affects regulation of mitochondrial membrane potential], in 3T3-L1 Cells (PMID 25603053)
- the compound affects regulation of mitochondrial membrane potential, in 3T3-L1 Cells (PMID 22137261, 25603053)
- the compound inhibits the reaction [Cadmium affects regulation of mitochondrial membrane potential], in Kidney Tubules, Cell Line, Transformed, Mitochondria (PMID 28286268)
- the compound inhibits the reaction [[Hydrogen Peroxide co-treated with Staurosporine] affects regulation of mitochondrial membrane potential], in Neurons, Cell Line (PMID 23293585)
- the compound inhibits the reaction [Pyruvaldehyde affects regulation of mitochondrial membrane potential], in Blastocyst (PMID 21793156)
- the compound promotes the reaction [acadesine affects regulation of mitochondrial membrane potential], in 3T3-L1 Cells (PMID 25603053)
- the compound promotes the reaction [Wortmannin affects regulation of mitochondrial membrane potential], in 3T3-L1 Cells (PMID 25603053)
- SIRT1 mutant form inhibits the reaction [the compound inhibits the reaction [[Hydrogen Peroxide co-treated with Staurosporine] affects regulation of mitochondrial membrane potential]], in Neurons, Cell Line (PMID 23293585)
- SIRT1 protein affects the reaction [the compound affects regulation of mitochondrial membrane potential], in 3T3-L1 Cells (PMID 22137261)
- SIRT3 protein affects the reaction [the compound inhibits the reaction [Cadmium affects regulation of mitochondrial membrane potential]], in Kidney Tubules, Cell Line, Transformed, Mitochondria (PMID 28286268)
- Wortmannin promotes the reaction [the compound affects regulation of mitochondrial membrane potential], in 3T3-L1 Cells (PMID 22137261)
- the compound affects regulation of p38MAPK cascade, in Macrophages, Cell Line (PMID 25116358)
- the compound affects the reaction [Glucose affects regulation of p38MAPK cascade], in Muscle, Smooth, Vascular, Cells, Cultured (PMID 24659233)
- the compound analog affects regulation of p38MAPK cascade, in Macrophages, Cell Line (PMID 23791078)
- the compound affects the reaction [Cocaine affects regulation of synaptic transmission, dopaminergic], in Neostriatum (PMID 23499958)
- the compound affects the reaction [Cocaine affects regulation of synaptic transmission, dopaminergic], in Brain (PMID 23499958)
- the compound affects regulation of telomere maintenance, in Ovary, Telomere (PMID 23293221)
- the compound affects regulation of triglyceride biosynthetic process, in Plasma (PMID 24985011)
- the compound inhibits the reaction [T0901317 affects regulation of triglyceride metabolic process], in Blood (PMID 23591747)
- the compound affects regulatory T cell differentiation, in Blood (PMID 24812660)
- the compound results in increased release of cytochrome c from mitochondria, in 3T3-L1 Cells (PMID 22137261)
- the compound results in decreased respiratory system process (PMID 25761413)
- the compound results in increased response to anticoagulant, in Blood (PMID 26947597)
- [the compound results in increased response to anticoagulant] which results in increased susceptibility to Warfarin, in Blood (PMID 26947597)
- the compound affects response to arsenic-containing substance, in Serum (PMID 37797956)
- [the compound affects response to arsenic-containing substance] which affects the abundance of Calcitriol, in Serum (PMID 37797956)
- the compound inhibits the reaction [IRS2 gene mutant form results in decreased response to insulin], in Liver (PMID 25808216)
- the compound inhibits the reaction [IRS2 gene mutant form results in decreased response to insulin], in Muscle, Skeletal (PMID 25808216)
- the compound inhibits the reaction [Streptozocin results in decreased response to insulin], in Liver (PMID 25808216)
- the compound results in increased response to insulin, in Muscle, Skeletal (PMID 25394648)
- the compound affects response to muscle activity involved in regulation of muscle adaptation (PMID 36807376)
- [the compound affects response to muscle activity involved in regulation of muscle adaptation] which affects swimming behavior (PMID 36807376)
- the compound affects response to oxidative stress, in Neurons, Cells, Cultured (PMID 23922164)
- the compound affects response to oxidative stress, in Spleen (PMID 24812660)
- the compound inhibits the reaction [Hydrogen Peroxide results in increased response to oxidative stress], in Kidney Medulla, Cells (PMID 20335659)
- [the compound results in increased activity of NFE2L2 protein] which results in decreased response to oxidative stress, in Pancreas (PMID 24036142)
- SIRT1 mutant form inhibits the reaction [the compound inhibits the reaction [Hydrogen Peroxide results in increased response to oxidative stress]], in Kidney Medulla, Cells (PMID 20335659)
- the compound inhibits the reaction [Iron-Dextran Complex results in increased sequestering of iron ion], in Liver (PMID 34044072)
- dorsomorphin inhibits the reaction [the compound inhibits the reaction [Amiloride results in increased sodium channel activity]], in Kidney Cortex, Kidney Tubules, Collecting, Cells, Cultured (PMID 24205069)
- PRKAA1 protein affects the reaction [the compound inhibits the reaction [Amiloride results in increased sodium channel activity]], in Kidney Cortex, Kidney Tubules, Collecting, Cells, Cultured (PMID 24205069)
- the compound inhibits the reaction [Amiloride results in increased sodium channel activity], in Kidney Cortex, Kidney Tubules, Collecting, Cells, Cultured (PMID 24205069)
- the compound inhibits the reaction [Cadmium Chloride affects spermatogenesis], in Epididymis (PMID 27279585)
- the compound inhibits the reaction [Cadmium Chloride affects spermatogenesis], in Seminiferous Tubules (PMID 27279585)
- the compound inhibits the reaction [Cadmium Chloride results in decreased sperm motility], in Epididymis (PMID 27279585)
- the compound inhibits the reaction [Cisplatin results in decreased sperm motility], in Vas Deferens (PMID 28606469)
- the compound inhibits the reaction [Hydrogen Peroxide results in increased superoxide anion generation], in Neurons, Cell Line (PMID 23293585)
- [Curcumin co-treated with the compound] inhibits the reaction [Benzo(a)pyrene results in decreased superoxide dismutase activity], in Lung (PMID 25632966)
- NFE2L2 protein affects the reaction [the compound inhibits the reaction [HMGB1 protein results in increased superoxide dismutase activity]], in Lung, Endothelial Cells, Cells, Cultured (PMID 25979658)
- the compound affects the reaction [Lead affects superoxide dismutase activity], in Liver (PMID 23424868)
- the compound affects the reaction [Lead affects superoxide dismutase activity], in Kidney (PMID 23424868)
- the compound inhibits the reaction [Cisplatin results in decreased superoxide dismutase activity], in Testis (PMID 28606469)
- the compound inhibits the reaction [lipopolysaccharide, Escherichia coli O111 B4 results in decreased superoxide dismutase activity], in Lung (PMID 25234611)
- the compound inhibits the reaction [Lipopolysaccharides results in increased superoxide dismutase activity], in Lung (PMID 23921197)
- the compound inhibits the reaction [Paraquat results in decreased superoxide dismutase activity], in Lung (PMID 26708779)
- the compound inhibits the reaction [Smoke analog results in decreased superoxide dismutase activity], in Lung (PMID 24957013)
- the compound inhibits the reaction [Titanium results in decreased superoxide dismutase activity], in Macrophages, Cell Line (PMID 26878849)
- the compound inhibits the reaction [Titanium results in decreased superoxide dismutase activity], in Peritoneum, Macrophages (PMID 26878849)
- the compound affects swimming behavior (PMID 36807376)
- the compound inhibits the reaction [Aluminum Chloride affects swimming behavior] (PMID 34614429)
- the compound results in decreased T cell activation, in CD4-Positive T-Lymphocytes (PMID 24073240)
- [the compound results in increased oxidation of NAD] which affects tricarboxylic acid cycle, in Liver (PMID 24178296)
- SIRT3 protein affects the reaction [[the compound results in increased oxidation of NAD] which affects tricarboxylic acid cycle], in Liver (PMID 24178296)
- the compound inhibits the reaction [Dietary Fats results in increased triglyceride biosynthetic process], in Kidney (PMID 26423427)
- the compound inhibits the reaction [Sodium Glutamate results in increased triglyceride biosynthetic process], in Plasma (PMID 28708105)
- the compound results in increased triglyceride homeostasis, in Serum (PMID 25761413)
- [the compound results in increased triglyceride homeostasis] which results in decreased abundance of Triglycerides, in Serum (PMID 25761413)
- the compound inhibits the reaction [potassium oxonate results in decreased urate catabolic process], in Serum (PMID 22865646)
- the compound inhibits the reaction [potassium oxonate results in decreased urate metabolic process], in Serum (PMID 22865646)
- the compound inhibits the reaction [Doxorubicin results in increased vasculature development], in Uterus (PMID 36925030)
- PRKG1 gene affects the reaction [the compound results in increased vasodilation], in Blood Vessels (PMID 31116951)
- the compound results in increased vasodilation, in Femoral Artery (PMID 25394648)
- the compound results in increased vasodilation, in Blood Vessels (PMID 31116951)
- the compound inhibits the reaction [Arsenic Trioxide results in decreased visual learning] (PMID 34050381)
- Acetylcysteine inhibits the reaction [the compound results in decreased wound healing, spreading of cells], in Brain, Neural Stem Cells, Cell Line, Tumor (PMID 37482209)
- the compound results in decreased wound healing, spreading of cells, in Brain, Neural Stem Cells, Cell Line, Tumor (PMID 37482209)
- salubrinal inhibits the reaction [the compound results in decreased wound healing, spreading of cells], in Brain, Neural Stem Cells, Cell Line, Tumor (PMID 37482209)
- the compound analog results in increased xenobiotic metabolic process, in Hepatocytes, Cell Line, Tumor (PMID 27159630)
- [the compound analog results in increased xenobiotic metabolic process] which results in increased reduction of thiazolyl blue, in Hepatocytes, Cell Line, Tumor (PMID 27159630)
- the compound results in decreased xenobiotic metabolic process, in Microsomes, Liver (PMID 25956474)
- [the compound results in decreased xenobiotic metabolic process] which results in decreased metabolism of Acetaminophen, in Microsomes, Liver (PMID 25956474)
- [[the compound results in decreased xenobiotic metabolic process] which results in decreased metabolism of Acetaminophen] which results in decreased abundance of N-acetyl-4-benzoquinoneimine, in Microsomes, Liver (PMID 25956474)
- the compound results in increased xenobiotic metabolic process, in Hepatocytes, Cell Line, Tumor (PMID 27159630)
- [the compound results in increased xenobiotic metabolic process] which results in increased reduction of thiazolyl blue, in Hepatocytes, Cell Line, Tumor (PMID 27159630)

Compound: Resveratrol (MeSH D000077185)
